Possible Homo sapiens genes, matched automatically to the figure's text: MVK, PMVK, KLHL27, MVD

Caption: The number of unigenes homologous to gene families encoding these enzymes was provided in parentheses.
Paper: Identification, expression, and phylogenetic analyses of terpenoid biosynthesis-related genes in secondary xylem of loblolly pine (Pinus taeda L.) based on transcriptome analyses. Jipeng Mao, et al. PeerJ. 2019;7:e6124. PMC6360084, F8
Pathway figure: Identification, expression, and phylogenetic analyses of terpenoid biosynthesis-related genes in secondary xylem of loblolly pine (Pinus taeda L.) based on transcriptome analyses
